Organism: Homo sapiens
EC: 3.6.5.3
Location: Cytoplasmic
General function: Involved in GTPase activity
Domains: GTP_EFTU (PF00009), GTP_EFTU_D2 (PF03144), GTP_EFTU_D3 (PF03143)

## Associated metabolites
Guanosine triphosphate

## Gene Ontology
Function: nucleotide binding; gtpase activity; gtp binding; guanyl ribonucleotide binding; guanyl nucleotide binding; nucleoside-triphosphatase activity; purine nucleotide binding; binding; hydrolase activity, acting on acid anhydrides, in phosphorus-containing anhydrides; catalytic activity; hydrolase activity; hydrolase activity, acting on acid anhydrides; pyrophosphatase activity

## References
PMID 15489334, PMID 18669648, PMID 19690332, PMID 17081983, PMID 10591208, PMID 19413330, PMID 15461802, PMID 9070279

Protein: GTP-binding protein 1 (gene GTPBP1, UniProt O00178, HMDBP08438, locus 22q13.1); also called G-protein 1, GP-1, GP1